Organism: Homo sapiens
Source: OmniPath, functional category of intercellular communication
Parent category: ligand

Members (1):
ANOS1

Category: anosmin